Pkp3: innate immunity interactions
Curated in InnateDB. Organism: Mus musculus.

Stat4 interacts with Pkp3 (transcriptional regulation; Pkp3 dna). chromatin immunoprecipitation array, CD4-positive helper T cell, PMID 19710469